Increase, Reactive oxygen species leads to Increase, Lipid peroxidation
Key event relationship 2460, AOP-Wiki
Upstream event: Increase, Reactive oxygen species
Downstream event: Increase, Lipid peroxidation

Taxa (evidence): fish (high), mammals (high), Murinae gen. sp. (high)
Life stages: All life stages (high)
Sex: Unspecific (high)

Part of:
- Excessive reactive oxygen species production leading to mortality (3) (AOP 329)
- Oxidation and antagonism of reduced glutathione leading to mortality via acute renal failure (AOP 413)
- Glutathione conjugation leading to reproductive dysfunction via oxidative stress (AOP 492)
- Essential element imbalance leads to reproductive failure via oxidative stress (AOP 521)

Evidence collection:
This KER was identified as part of an Environmental Protection Agency effort to increase the impact of AOPs published in the peer-reviewed literature, but heretofore unrepresented in the AOP-Wiki, by facilitating their entry and update. The originating work for this AOP was da Silva, J., Goncalves, R. V., de Melo, F. C. S. A., Sarandy, M. M., & da Matta, S. L. P. (2021). Cadmium exposure and testis susceptibility: A systematic review in murine models. Biological Trace Element Research, 199(7), 2663-2676. This publication, and the work cited within, were used create and support this AOP and its respective KE and KER pages.
Evidence for the originating publication was assembled using Medline/PubMed and Scopus in September 2018. For all databases, the search filters were based on three complementary levels: (i) animals, (ii) testis, and (iii) cadmium and studies that didn't evaluate the Cd exposure in the testicular histomorphology of murine models were excluded.

Biological plausibility:
Biological plausibility of this KER lies in the fact that reactive species, in excess, react and change macromolecules such as proteins, nucleic acids and lipids. Membrane lipids are particularly susceptible to damage by free radicals, as they are composed by unsaturated fatty acids (Su et al. 2019). Hence, increase in ROS production beyond antioxidant system defense capability of cells enables free circulation of molecules such as O2·−, HO·, H2O2, which removes electrons from membrane lipids and then triggers lipid peroxidation (Auten and Davis 2009; Su et al. 2019).

Empirical evidence:
Analyses performed to support this relation show that KER3 is unchained by the three previously selected xenobiotics, as well as it takes place in a conserved way among species. Connection among the KEs is observed in both in vitro experimental models and in vivo systems, including fishes, birds and mammals.
In cultures of rat hepatocytes, progressive ROS increase during 4 hours of treatment, triggered by DEM (5 mM), is followed by a continuous growth in levels of thiobarbituric acid reactive substances (TBARS), lipid peroxidation markers (Tirmenstein et al. 2000). This chemical depletes GSH content, leading to an augmentation of ROS levels and, consequently, to lipid peroxidation. In an in vivo model, 52 μM of DEM intraperitoneally injected in male Balb/c mice for two weeks caused a significant decrease in the GSH, increase in GSSG, ROS generation and increase in lipid peroxidation in testicles (Kalia and Bansal 2008).
ATZ (46.4 µM) causes an increase of 48.97% of ROS and of 12.5% in MDA content in cultures of Sertoli-Germ cells from Wistar rats (25–28 days old), after, respectively, 3 and 24 h post-exposure. At a higher concentration (232 µM), these cells reach a maximum peak of ROS production after 6h of exposure, while MDA generation gets to the peak only after 24 h of treatment (Abarikwu, Pant, and Farombi 2012). In in vivo model, ATZ (38.5, 77 e 154 mg/Kg bw/day) led to a decrease in total antioxidant capacity (TAC) in a dose-dependent manner in male Sprague-Dawley rats of Specific Pathogen Free (SPF) ATZ-treated for 30 days. Which indirectly suggests increase in ROS levels – and increased malondialdehyde (MDA) content in 154 mg/Kg (Song et al. 2014).
In relation to Hg, it was found that male young Wistar rats exposed to an initial dose of 4.6 μg/Kg of this metal (with following doses of 0.07 μg/Kg/day) displayed an increase in ROS levels, followed by an elevation of MDA content in testicles and epididymis of these rats 60 days post-exposure (Rizzetti et al. 2017). Other assays still carried out with male rats showed that the heavy metal induces oxidative stress with a single subcutaneous dose of 5 mg/Kg, by a substantial diminishment of activity of the main testicle antioxidant enzymes: SOD, CAT and GPX. Consequently, blood hydroperoxide and testicle MDA levels rose in a relevant way (El-Desoky et al. 2013).
Furthermore, Hy-Line Brown laying hens fed with 4 experimental diets containing graded levels of Hg at 0.280, 3.325, 9.415, and 27.240 mg/Kg, respectively, for 10 weeks had GSH content significantly decreased in all Hg-treatment groups in ovaries, whilst SOD, CAT, GPX and glutathione reductase (GR) enzyme activities were significantly reduced, pointing to ROS accumulation. MDA content strongly increased in the 27.240-mg/Kg Hg group (Ma et al. 2018).
Hence, it can be deduced that, as in other adjacent relations evaluated, there is also evidence here that upstream KE is initially required in order to downstream KE take place, which reaffirms time concordance. Besides this, data enhance dose and incidence concordances for this KER.

Known modulating factors:
Modulating Factor (MF) | MF Specification | Effect(s) on the KER | Reference(s)
antioxidant | vitamin E | prevents lipid peroxidation | Auten and Davis 2009
antioxidant | vitamin C | prevents lipid peroxidation | Auten and Davis 2009

Quantitative understanding:
Mechanisms involving lipid peroxidation, such as that one caused by ROS accumulation in cells, have been investigated for decades (Tirmenstein et al. 2000; Yin, Xu, and Porter 2011; Su et al. 2019). For this reason, there is much experimental data about response-response relationships or a growth of upstream KE in relation to downstream KE.

Response-response relationship:
This mechanism can be better understood through a process chain that consists of initiation, propagation and termination, as discussed by (Yin, Xu, and Porter 2011). In their review, these authors summarized a series of chemical reactions that develop during all this self-oxidation process and represent them in a schematic manner, as displayed in figure below.
Furthermore, although phospholipid oxidizability is lower, once their rate of diffusion in membranes is slower, the kinetics for this kind of reaction shown in figure follows the same law of velocity (steady-state rate) of homogeneous systems (equation below) (Yin, Xu, and Porter 2011). Oxygen consumption of the equation represents the rate of steady state, while rate of radical generation is defined by Ri, the constant of propagation rate is expressed as kp and the termination rate constant for the reaction is called kt.
-d[O] / dt = kp / (2kt)1/2. [L-H] . Ri1/2

Time scale:
For instance, empirical evidences show that rat hepatocytes begin ROS production after the first 30 minutes of DEM exposition (5 mM), growing linearly for all the remaining time, whereas the increase in products of lipid peroxidation (TBARS) starts only from the first hour of exposure (Tirmenstein et al. 2000).

Taxonomic applicability:
Considering the empirical domain of the evidence, the increased, reactive oxygen species leading to increased, lipid peroxidation is known to occur in fish and mammals, but, based on scientific reasoning, the biologically plausible domain of applicability can be eukaryotic organisms in general. It can be measured at any stage of life and in both male and female species.

References:
Su, Lian-Jiu, Jia-Hao Zhang, Hernando Gomez, Raghavan Murugan, Xing Hong, Dongxue Xu, Fan Jiang, and Zhi-Yong Peng. 2019. “Reactive Oxygen Species-Induced Lipid Peroxidation in Apoptosis, Autophagy, and Ferroptosis.” Oxidative Medicine and Cellular Longevity 2019 (October): 5080843.
Auten, Richard L., and Jonathan M. Davis. 2009. “Oxygen Toxicity and Reactive Oxygen Species: The Devil Is in the Details.” Pediatric Research 66 (2): 121–27.
Tirmenstein, M. A., F. A. Nicholls-Grzemski, J. G. Zhang, and M. W. Fariss. 2000. “Glutathione Depletion and the Production of Reactive Oxygen Species in Isolated Hepatocyte Suspensions.” Chemico-Biological Interactions 127 (3): 201–17.
Kalia, Sumiti, and M. P. Bansal. 2008. “Diethyl Maleate-Induced Oxidative Stress Leads to Testicular Germ Cell Apoptosis Involving Bax and Bcl-2.” Journal of Biochemical and Molecular Toxicology 22 (6): 371–81.
Abarikwu, S. O., E. O. Farombi, and A. B. Pant. 2011. “Biflavanone-Kolaviron Protects Human Dopaminergic SH-SY5Y Cells against Atrazine Induced Toxic Insult.” Toxicology in Vitro: An International Journal Published in Association with BIBRA 25 (4): 848–58.
Rizzetti, Danize Aparecida, Caroline Silveira Martinez, Alyne Goulart Escobar, Taiz Martins da Silva, José Antonio Uranga-Ocio, Franck Maciel Peçanha, Dalton Valentim Vassallo, Marta Miguel Castro, and Giulia Alessandra Wiggers. 2017. “Egg White-Derived Peptides Prevent Male Reproductive Dysfunction Induced by Mercury in Rats.” Food and Chemical Toxicology: An International Journal Published for the British Industrial Biological Research Association 100 (February): 253–64.
El-Desoky, Gaber E., Samir A. Bashandy, Ibrahim M. Alhazza, Zeid A. Al-Othman, Mourad A. M. Aboul-Soud, and Kareem Yusuf. 2013. “Improvement of Mercuric Chloride-Induced Testis Injuries and Sperm Quality Deteriorations by Spirulina Platensis in Rats.” PloS One 8 (3): e59177.
Ma, Yan, Mingkun Zhu, Liping Miao, Xiaoyun Zhang, Xinyang Dong, and Xiaoting Zou. 2018. “Mercuric Chloride Induced Ovarian Oxidative Stress by Suppressing Nrf2-Keap1 Signal Pathway and Its Downstream Genes in Laying Hens.” Biological Trace Element Research 185 (1): 185–96.
Yin, Huiyong, Libin Xu, and Ned A. Porter. 2011. “Free Radical Lipid Peroxidation: Mechanisms and Analysis.” Chemical Reviews 111 (10): 5944–72.
Auten, Richard L., and Jonathan M. Davis. 2009. “Oxygen Toxicity and Reactive Oxygen Species: The Devil Is in the Details.” Pediatric Research 66 (2): 121–27.